# FANCA
Type: protein
Organism: Homo sapiens
Identifier: O15360
Protein name: Fanconi anemia group A protein

Curated causal relations that act on it:
ATM (Serine-protein kinase ATM) up-regulates FANCA by phosphorylation at Ser1449 (AAPDADLsQEPHLF).
  Evidence (PMID 19109555; Homo sapiens): The s1449a mutant failed to completely correct a variety of fa-associated phenotypes. The dna damage response is coordinated by phosphorylation events initiated by apical kinases atm (ataxia telangectasia mutated) and atr (atm and rad3-related), and atr is essential for proper fa pathway function. Serine 1449 is in a consensus atm/atr site

ATR (Serine/threonine-protein kinase ATR) up-regulates FANCA by phosphorylation at Ser1449 (AAPDADLsQEPHLF).
  Evidence (PMID 19109555; Homo sapiens): The s1449a mutant failed to completely correct a variety of fa-associated phenotypes. The dna damage response is coordinated by phosphorylation events initiated by apical kinases atm (ataxia telangectasia mutated) and atr (atm and rad3-related), and atr is essential for proper fa pathway function. Serine 1449 is in a consensus atm/atr site

AURKA (Aurora kinase A) up-regulates the activity of FANCA by phosphorylation at Ser165 (HSMFSRLsFCQELWK).
  Evidence (PMID 27398318; Homo sapiens, HEK-293T cell): E detected interactions between Aurora A kinase and FANCA protein, one of the components of the FA nuclear core complex. These results suggest that S165 phosphorylation by Aurora A kinase is required for proper activation of the FA/BRCA pathway in response to DNA damage.

PRKAA1 (5'-AMP-activated protein kinase catalytic subunit alpha-1) up-regulates the activity of FANCA by phosphorylation at Ser347 (VQMQREWsFARTHPL).
  Evidence (PMID 27449087; Homo sapiens, U2-OS cell): FANCA was phosphorylated by AMPK at S347 and phosphorylation increased with MMC treatment. MMC-induced FANCD2 monoubiquitination and nuclear foci formation were compromised in a U2OS cell line that stably overexpressed the S347A mutant form of FANCA compared to wild-type FANCA-overexpressing cells, indicating a requirement for FANCA phosphorylation at S347 for proper activation of the FA/BRCA pathway.

AKT (protein family: AKT1, AKT2, AKT3) acts, with unknown effect, on FANCA by phosphorylation at Ser1149 (CLRSRDPsLMVDFIL).
  Evidence (PMID 11855836; in vitro): FANCA is phosphorylated at Ser1149 by Akt. The biological significance of FANCA phosphorylation and its regulation by Akt remains unclear at this time.

AKT1 (RAC-alpha serine/threonine-protein kinase) acts, with unknown effect, on FANCA by phosphorylation at Ser1149 (CLRSRDPsLMVDFIL).
  Evidence (PMID 11855836; in vitro): FANCA is phosphorylated at Ser1149 by Akt. The biological significance of FANCA phosphorylation and its regulation by Akt remains unclear at this time.